PML: innate immunity interactions
Curated in InnateDB. Organism: Homo sapiens.

PML interacts with CDKN2D (physical association; CDKN2D dna). chromatin immunoprecipitation assay, monocyte, histiocytic lymphoma cell, PMID 25275592
PML interacts with EIF4E (physical association). two hybrid pooling approach, PMID 16189514
PML interacts with ELF4 (physical association). anti bait coimmunoprecipitation, epithelial cell, embryonic kidney cell line, PMID 14976184; affinity chromatography technology, PMID 14976184
PML interacts with IRF3 (physical association; PML dna). chromatin immunoprecipitation assays, epithelial cell, glioblastoma cell line, PMID 18056437
PML interacts with MTOR (physical association). coimmunoprecipitation, kidney cell line, PMID 16915281; affinity chromatography technology, PMID 16915281
PML interacts with PSMA3 (physical association). coimmunoprecipitation, epithelial cell, embryonic kidney cell line, PMID 21988832; affinity chromatography technology, PMID 21988832
PML interacts with ZBTB16 (physical association). anti tag coimmunoprecipitation, epithelial cell, cervical cancer cell line, PMID 19523849; affinity chromatography technology, PMID 9294197
RELA interacts with PML (physical association). affinity chromatography technology, PMID 12540841; anti bait coimmunoprecipitation, T cell, T-lymphocyte cell line, PMID 12540841